Main metabolites in the TME of breast cancer that affect NK cell function
Unraveling the breast cancer tumor microenvironment: crucial factors influencing natural killer cell function and therapeutic strategies. Feifei Li, et al. Int J Biol Sci. 2025;21(6). PMC12035885, F3

Main metabolites in the TME of breast cancer that affect NK cell function. a) IDO catalyzes the degradation of Trp into L-Kyn, subsequently downregulating the expression of the NK cell activation receptors NKG2D and NKp46. Additionally, IDO upregulates HLA-G expression, thereby diminishing NK cell functionality. b) In DNA-damaged tumor cells, uric acid activates the TAK1/NF-κB/ERK signaling pathway, ultimately resulting in the upregulation of NKG2D ligands (MICA/B) and enhancement of antitumor immune responses. c) ADO exerts immunosuppressive effects by engaging ADO receptors on NK cells. d) Disruptions in serine-sphingomyelin metabolism hinder synapse formation on NK cell membranes, compromising the tumor cell recognition and elimination capabilities of NK cells

Text mining of the figure suggests these Homo sapiens genes: FTH1, HLA-G, IFNG, GZMB, MICA, MICB
